# Oxiconazole Drug Metabolism (SMP0130826, PW132494)

Organism: Homo sapiens
Category: Metabolite Pathway / Metabolic

## Summary
Oxiconazole is a drug that is not metabolized by the human body as determined by current research and biotransformer analysis. Oxiconazole passes through the liver and is then excreted from the body mainly through the kidney.

## Proteins
Solute carrier organic anion transporter family member 1B1 (SLCO1B1, Q9Y6L6)

## Compounds and other labels in the diagram
Liver; Oxiconazole

## References
PMID 29126136, PMID 10358072, PMID 10601278, PMID 10644574